Organism: Fusobacterium nucleatum subsp. nucleatum (strain ATCC 25586 / DSM 15643 / BCRC 10681 / CIP 101130 / JCM 8532 / KCTC 2640 / LMG 13131 / VPI 4355)

Member: Glycogen synthase, gene glgA (FN0853), UniProt Q8RF65, EC 2.4.1.21
  [(1->4)-alpha-D-glucosyl](n) + ADP-alpha-D-glucose = [(1->4)-alpha-D-glucosyl](n+1) + ADP + H(+) [RHEA:18189]
  Function: Synthesizes alpha-1,4-glucan chains using ADP-glucose.
  Evidence for the pathway: by sequence model
Member: 1,4-alpha-glucan branching enzyme GlgB, gene glgB (FN0856), UniProt Q8RF62, EC 2.4.1.18
  Transfers a segment of a (1->4)-alpha-D-glucan chain to a primary hydroxy group in a similar glucan chain.
  Function: Catalyzes the formation of the alpha-1,6-glucosidic linkages in glycogen by scission of a 1,4-alpha-linked oligosaccharide from growing alpha-1,4-glucan chains and the subsequent attachment of the oligosaccharide to the alpha-1,6 position.
  Evidence for the pathway: by sequence model
Member: Glucose-1-phosphate adenylyltransferase, gene glgC (FN0855), UniProt Q8RF63, EC 2.7.7.27
  alpha-D-glucose 1-phosphate + ATP + H(+) = ADP-alpha-D-glucose + diphosphate [RHEA:12120]
  Function: Involved in the biosynthesis of ADP-glucose, a building block required for the elongation reactions to produce glycogen. Catalyzes the reaction between ATP and alpha-D-glucose 1-phosphate (G1P) to produce pyrophosphate and ADP-Glc.
  Evidence for the pathway: by sequence model

Pathway: glycogen biosynthesis (glycan biosynthesis) in Fusobacterium nucleatum subsp. nucleatum (strain ATCC 25586 / DSM 15643 / BCRC 10681 / CIP 101130 / JCM 8532 / KCTC 2640 / LMG 13131 / VPI 4355).
